Organism: Synechococcus sp. (strain CC9605)

Sub-pathway: L-isoleucine from 2-oxobutanoate
Step 2 of 4: Ketol-acid reductoisomerase (NADP(+)), gene ilvC (Syncc9605_0839), UniProt Q3ALC5, EC 1.1.1.86
  (2R)-2,3-dihydroxy-3-methylbutanoate + NADP(+) = (2S)-2-acetolactate + NADPH + H(+) [RHEA:22068]
  (2R,3R)-2,3-dihydroxy-3-methylpentanoate + NADP(+) = (S)-2-ethyl-2-hydroxy-3-oxobutanoate + NADPH + H(+) [RHEA:13493]
  Cofactors: Mg(2+)
  Evidence for the pathway: by sequence model
Step 3 of 4: Dihydroxy-acid dehydratase, gene ilvD (Syncc9605_1260), UniProt Q3AK67, EC 4.2.1.9
  (2R)-2,3-dihydroxy-3-methylbutanoate => 3-methyl-2-oxobutanoate + H2O [RHEA:24809]
  (2R,3R)-2,3-dihydroxy-3-methylpentanoate => (S)-3-methyl-2-oxopentanoate + H2O [RHEA:27694]
  Cofactors: [2Fe-2S] cluster, Mg(2+)
  Evidence for the pathway: by sequence model

Pathway: L-isoleucine biosynthesis (amino-acid biosynthesis) in Synechococcus sp. (strain CC9605).
